phenylacetylglutamine
Mus musculus, Comparative Toxicogenomics Database, MeSH C003089

Effects on cell and tissue processes:
- [Arsenic affects amino acid metabolic process] which results in increased abundance of phenylacetylglutamine, in Serum (PMID 37888683)
- GW 4064 affects the reaction [[Arsenic affects amino acid metabolic process] which results in increased abundance of phenylacetylglutamine], in Serum (PMID 37888683)
